Mitochondria as central immune–metabolic signaling hubs underlying sex-specific disease vulnerability
Sex Differences in Mitochondrial Function: Endocrine Regulation, Immunometabolic Signaling, and Implications for Health and Disease. Hanna Bynum, et al. Int J Mol Sci. 2026 Jun;27(11). PMC13256561, F5

Mitochondria as central immune–metabolic signaling hubs underlying sex-specific disease vulnerability. Sex hormones regulate mitochondrial structure and function through coordinated effects on biogenesis, oxidative phosphorylation (OXPHOS), redox balance, calcium handling, and mitochondrial quality control [10,11,12,13,14,15,16,17,18,19,20,21,22,23,24,25,26,27,28,47,63,64]. Estrogen promotes mitochondrial biogenesis via PGC-1α–NRF1/2–TFAM signaling, enhances antioxidant capacity, and supports fusion-biased mitochondrial networks, whereas testosterone regulates substrate utilization and electron transport chain activity through androgen receptor signaling [10,11,12,13,14,15,16,17,18,19,20,21,22,23,24,25,26,27,29,30,31,32,33,66,67,68,69]. Progesterone exerts tissue-specific effects on mitochondrial metabolism, calcium handling, and immune adaptation, including mitochondrial progesterone receptor-mediated signaling [28,33]. These hormone-dependent effects converge on mitochondria, which function as central signaling hubs integrating metabolic and immune pathways [53,54,55,56,71,106,107,108,109,110,111,112,113,114,115,116,117,118]. mtROS act as redox-sensitive signaling mediators that activate NF-κB and promote pro-inflammatory cytokine production, including TNFα, IL-6, and IL-1β [48,49,50,51,52,106,107,108,109,110,111,112,113]. Release of mitochondrial DNA into the cytosol triggers cytosolic signaling through the cGAS–STING pathway, leading to type I interferon responses and innate immune activation [53,54,56,115,117]. In parallel, cardiolipin exposure and oxidized mtDNA promote NLRP3 inflammasome activation, resulting in interleukin-mediated inflammatory signaling, including IL-1β and IL-18 [42,53,54,55,56,117]. Impaired mitochondrial quality control, characterized by reduced mitophagy and accumulation of damaged mitochondria, may amplify these signaling pathways and contribute to sustained inflammatory responses [63,64,106,107,108,109,110,111,112,113,114,115,116,117,118]. Mitochondrial dysfunction may also disrupt gastrointestinal barrier integrity, leading to increased intestinal permeability, loss of tight junction structure, and translocation of microbial products such as lipopolysaccharide (LPS), which may further promote systemic inflammation [36,37,38,39,75,76,77,78,119,120,121,122]. These interconnected pathways link mitochondrial dysfunction to sex-biased disease outcomes, including cardiometabolic disease, neurodegeneration, reproductive disorders such as PCOS, and aging-associated frailty [1,2,34,35,36,37,38,39,40,123]. Sex-specific differences in mitochondrial dynamics and redox regulation, including enhanced antioxidant buffering and fatty acid oxidation in females and increased susceptibility to oxidative stress and mitochondrial fragmentation in males, may contribute to differential disease vulnerability across the lifespan [29,30,31,65,66,67,68,124,125]. Up arrows indicate increases while down arrows indicate decreases

Candidate Homo sapiens genes, from OCR of the figure and alias matching: NRF1, SOD2, NLRP3, AR
